Gpr6 (MGI:MGI:2155249)
Organism: Mus musculus
Type: Gene Ontology causal activity model

Annotated activities:
- Gpr6 acts causally upstream of or within positive regulation of cytosolic calcium ion concentration [direct assay: PMID 14592418]
- Gpr6 has sphingosine-1-phosphate receptor activity [direct assay: PMID 14592418]